# (Glc)1 (Man)2 (Cer)1
KEGG glycan G07810

Properties:
- Mass: 486.4 (Cer)
- Composition: (Glc)1 (Man)2 (Cer)1

Cross-references:
- CCSD
- GlyTouCan: G82971XF
- JCGGDB: JCGG-STR026903
